A glycan

## Properties
Mass: 1703.5 (Asn)
Composition: (GlcNAc)2 (Man)8 (Asn)1

This glycan is (GlcNAc)2 (Man)8 (Asn)1.
KEGG glycan G10695
